# cytochrome P450 family 28
KEGG ortholog K15005
Symbol: CYP28
EC: 1.14.-.-

[Functional classification]
KEGG Orthology (KO) > Not Included in Pathway or Brite > Unclassified: metabolism > Enzymes with EC numbers

[Genes in model organisms]
Drosophila melanogaster (fruit fly): Cyp28d1, Cyp28c1, Cyp28d2, Cyp28a5

[References]
Danielson PB et al. Molecular cloning of a family of xenobiotic-inducible drosophilid cytochrome p450s: evidence for involvement in host-plant allelochemical resistance. Proc Natl Acad Sci U S A 94:10797-802 (1997) PMID:9380713
